phosphatidylethanolamine (18:0/18:1(9Z)) (cpd30457) in ModelSEED biochemistry

Formed in:
- H2O [inside] + ATP [inside] + phosphatidylethanolamine (18:0/18:1(9Z)) [inside] => ADP [inside] + Phosphate [inside] + H+ [inside] + phosphatidylethanolamine (18:0/18:1(9Z)) [outside] (rxn34429)
- Oleoyl-CoA + L-2-Lysophosphatidylethanolamine <=> CoA + phosphatidylethanolamine (18:0/18:1(9Z)) (rxn35142)
- CDPethanolamine + 1,2-Diacyl-sn-glycerol (1-octadecanoyl,2-(9Z)-octadecenoyl, 18:0/18:1(9Z)) <=> CMP + H+ + phosphatidylethanolamine (18:0/18:1(9Z)) (rxn35161)
Consumed in:
- 2 NADH + O2 + 2 H+ + phosphatidylethanolamine (18:0/18:1(9Z)) <=> 2 H2O + 2 NAD + phosphatidylethanolamine (18:0/18:2(9Z,12Z)) (rxn35014)
- H2O + phosphatidylethanolamine (18:0/18:1(9Z)) <=> H+ + L-2-Lysophosphatidylethanolamine + octadecenoate (18:1(9Z)) (rxn35183)
- H2O + phosphatidylethanolamine (18:0/18:1(9Z)) <=> H+ + Aminoethanol + 1-octadecanoyl,2-(9Z)-octadecenoyl-sn-glycerol 3-phosphate (rxn35196)